Pathway figure: Chronic nutrient excess on pericyte metabolism and trans-differentiation
Paper: Metabolic Coordination of Pericyte Phenotypes: Therapeutic Implications. Emmanuel Nwadozi, et al. Front Cell Dev Biol. 2020;8:77. PMC7033550, F5
Text mining of the figure suggests these Homo sapiens genes: CD36

Caption: Effects of chronic nutrient excess on pericyte metabolism and trans-differentiation. (A) Chronic exposure to high glucose levels of pericytes disrupts glucose metabolism and increases diversion of glycolytic intermediates into the polyol and hexosamine biosynthesis pathways, elevates NAD(P)H oxidase activity and increases cellular oxidative stress; This gives rise to augmented ROS levels with the exhaustion of antioxidant defenses, the formation of harmful AGEs, enhanced glycosylation of proteins and fragmentation of mitochondria. Increased fatty acid levels also exacerbate cellular oxidative stress, with concomitant disruptions to metabolic pathways including mitochondrial function. (B) These disruptions in the metabolism of pericytes increase their detachment from the vessel wall, lower their proliferation and increase apoptosis, ultimately leading to capillary regression. These pathological metabolic shifts also impact pericyte multipotency by promoting their trans-differentiation to myofibroblasts, adipocytes and chondrocytes, which contribute to interstitial fibrosis, fat accumulation and vessel calcification, respectively. AR, aldose reductase; AGEs, advanced glycation end products; DHAP, dihydroxyacetone phosphate; F6P, fructose-6-phosphate; FA, fatty acids; G3P, glyceraldehyde-3-phosphate; G6P, glucose-6-phosphate; GFAT, glutamine fructose-6-phosphate amidotransferase; Glc, glucose; GSSG, glutathione disulfide; GSH, glutathione; HBP, hexosamine biosynthesis pathway; NADPH, nicotinamide adenine dinucleotide phosphate; ROS, reactive oxygen species, TCA, Tricarboxylic acid; UDP-GlcNAc, uridine diphosphate N-acetylglucosamine.
